Valaciclovir
KEGG drug group DG00647

[Class]
- Antiviral
- DG02840  Anti-herpesvirus agent

[Members]
- D08664  Valaciclovir (INN)
- D00398  Valacyclovir hydrochloride (USP); Valaciclovir hydrochloride (JP19)  <JP/US>
- D10518  Valaciclovir hydrochloride hydrate (JAN)  <JP/US>

[Comment]
- ATC code: J05AB11
